Curated chemical-gene interactions, Comparative Toxicogenomics Database
Organism: Homo sapiens

Interactions in context:
- the compound binds to and results in decreased activity of CYP1A1 protein (PMID 21732699)
- the compound binds to and results in decreased activity of CYP1A2 protein (PMID 21732699)
- the compound binds to and results in decreased activity of CYP1B1 protein (PMID 21732699)
- the compound binds to and results in decreased activity of CYP2A13 protein (PMID 21732699)
- the compound binds to and results in decreased activity of CYP2A6 protein (PMID 21732699)

Compound: benzyl selenocyanate (MeSH C054108)
